Curated chemical-gene interactions, Comparative Toxicogenomics Database
Organism: Mus musculus

The compound results in increased expression of mRNA:
- Casp3, Casp9, Cat, Pou5f1, Sirt1, Sod2 (PMID 38311047)
- Bax, Cckar, Cdkn1a, Gadd45gip1, Trp53 (PMID 27702603)
- Star (PMID 27773742)

The compound results in decreased expression of mRNA:
- Ccnd2, Ccne2, Cdkn1b, Cdkn1c, Mki67 (PMID 27702603)
- Cyp17a1, Cyp19a1, Hsd17b1 (PMID 27773742)
- Foxo3, Gpx1, Nfe2l2 (PMID 38311047)

The compound results in increased expression of protein:
- Bax (PMID 11055382)
- Cdkn1a (PMID 27702603)
- Hmox1 (PMID 23942037)
- Nqo1 (PMID 26473469)

The compound results in decreased expression of protein:
- Ctsb, Map1lc3b (PMID 38311047)
- Bcl2l1 (PMID 11055382)
- Mki67 (PMID 27702603)

Interactions in context:
- the compound inhibits the reaction [INS1 protein results in increased phosphorylation of AKT1 protein] (PMID 27117918)
- the compound inhibits the reaction [[Azoxymethane co-treated with Dextran Sulfate] results in increased expression of ARG1 mRNA] (PMID 25026504)
- the compound inhibits the reaction [[Azoxymethane co-treated with Dextran Sulfate] results in increased expression of ARG1 protein] (PMID 25026504)
- the compound inhibits the reaction [Paroxetine results in decreased activity of CAT protein] (PMID 36740106)
- Fulvestrant inhibits the reaction [the compound results in increased expression of CCKAR mRNA] (PMID 27702603)
- the compound inhibits the reaction [INS1 protein results in increased expression of CEBPA protein] (PMID 27117918)
- the compound inhibits the reaction [[Azoxymethane co-treated with Dextran Sulfate] results in increased expression of CHIL3 mRNA] (PMID 25026504)
- the compound inhibits the reaction [lipopolysaccharide, Escherichia coli O111 B4 results in increased phosphorylation of CHUK protein] (PMID 18295200)
- the compound inhibits the reaction [[Azoxymethane co-treated with Dextran Sulfate] results in decreased expression of CXCL10 mRNA] (PMID 25026504)
- the compound inhibits the reaction [INS1 protein results in increased expression of FABP4 protein] (PMID 27117918)
- the compound inhibits the reaction [Methamphetamine results in increased expression of GFAP protein] (PMID 19834288)
- the compound inhibits the reaction [Paroxetine results in increased activity of GPT protein] (PMID 36740106)
- the compound inhibits the reaction [[Azoxymethane co-treated with Dextran Sulfate] results in decreased expression of IFNG protein] (PMID 25026504)
- the compound inhibits the reaction [IFNG protein results in increased abundance of Nitrites] (PMID 23942037)
- the compound inhibits the reaction [[Azoxymethane co-treated with Dextran Sulfate] results in increased expression of IL10 protein] (PMID 25026504)
- the compound inhibits the reaction [[Azoxymethane co-treated with Dextran Sulfate] results in increased expression of IL1RN mRNA] (PMID 25026504)
- the compound inhibits the reaction [[Azoxymethane co-treated with Dextran Sulfate] results in increased expression of IL1RN protein] (PMID 25026504)
- the compound inhibits the reaction [[Azoxymethane co-treated with Dextran Sulfate] results in increased expression of IL6 mRNA] (PMID 25026504)
- the compound inhibits the reaction [[Azoxymethane co-treated with Dextran Sulfate] results in increased expression of IL6 protein] (PMID 25026504)
- the compound inhibits the reaction [lipopolysaccharide, Escherichia coli O111 B4 results in increased expression of IL6 mRNA] (PMID 18295200)
- the compound inhibits the reaction [lipopolysaccharide, Escherichia coli O111 B4 results in increased secretion of IL6 protein] (PMID 18295200)
- the compound inhibits the reaction [INS1 protein results in decreased activity of and results in increased oxidation of PTPN1 protein] (PMID 27117918)
- the compound inhibits the reaction [INS1 protein results in increased expression of PPARG protein] (PMID 27117918)
- the compound inhibits the reaction [INS1 protein results in increased expression of SLC2A4 protein] (PMID 27117918)
- the compound inhibits the reaction [INS1 protein results in increased phosphorylation of INSR protein] (PMID 27117918)
- the compound inhibits the reaction [lipopolysaccharide, Escherichia coli O111 B4 results in increased phosphorylation of MAPK1 protein] (PMID 18295200)
- the compound inhibits the reaction [lipopolysaccharide, Escherichia coli O111 B4 results in increased phosphorylation of MAPK3 protein] (PMID 18295200)
- the compound inhibits the reaction [[Azoxymethane co-treated with Dextran Sulfate] results in increased expression of MRC1 mRNA] (PMID 25026504)
- the compound inhibits the reaction [[Azoxymethane co-treated with Dextran Sulfate] results in increased expression of MRC1 protein] (PMID 25026504)
- the compound inhibits the reaction [lipopolysaccharide, Escherichia coli O111 B4 affects the localization of NFKB1 protein] (PMID 18295200)
- the compound inhibits the reaction [lipopolysaccharide, Escherichia coli O111 B4 results in increased degradation of and results in increased phosphorylation of NFKBIA protein] (PMID 18295200)
- the compound inhibits the reaction [[Azoxymethane co-treated with Dextran Sulfate] results in decreased expression of NOS2 mRNA] (PMID 25026504)
- the compound inhibits the reaction [[Azoxymethane co-treated with Dextran Sulfate] results in decreased expression of NOS2 protein] (PMID 25026504)
- the compound inhibits the reaction [lipopolysaccharide, Escherichia coli O111 B4 results in increased expression of NOS2 mRNA] (PMID 18295200)
- the compound inhibits the reaction [lipopolysaccharide, Escherichia coli O111 B4 results in increased expression of NOS2 protein] (PMID 18295200)
- the compound inhibits the reaction [Lipopolysaccharides results in increased expression of NOS2 protein] (PMID 26134484)
- the compound inhibits the reaction [Methamphetamine results in increased expression of NOS2 protein] (PMID 19834288)
- the compound inhibits the reaction [[Azoxymethane co-treated with Dextran Sulfate] results in increased expression of PTGS2 mRNA] (PMID 25026504)
- the compound inhibits the reaction [[Azoxymethane co-treated with Dextran Sulfate] results in increased expression of PTGS2 protein] (PMID 25026504)
- the compound inhibits the reaction [lipopolysaccharide, Escherichia coli O111 B4 results in increased expression of PTGS2 mRNA] (PMID 18295200)
- the compound inhibits the reaction [lipopolysaccharide, Escherichia coli O111 B4 results in increased expression of PTGS2 protein] (PMID 18295200)
- the compound inhibits the reaction [lipopolysaccharide, Escherichia coli O111 B4 affects the localization of RELA protein] (PMID 18295200)
- the compound inhibits the reaction [Methamphetamine results in decreased expression of SLC6A3 protein] (PMID 19834288)
- SOD2 protein affects the susceptibility to the compound (PMID 23526725)
- the compound inhibits the reaction [[Azoxymethane co-treated with Dextran Sulfate] results in increased phosphorylation of STAT3 protein] (PMID 25026504)
- the compound inhibits the reaction [[Azoxymethane co-treated with Dextran Sulfate] results in increased expression of TGFB1 protein] (PMID 25026504)
- the compound inhibits the reaction [[Azoxymethane co-treated with Dextran Sulfate] results in decreased expression of TNF protein] (PMID 25026504)
- the compound inhibits the reaction [lipopolysaccharide, Escherichia coli O111 B4 results in increased expression of TNF mRNA] (PMID 18295200)
- the compound inhibits the reaction [lipopolysaccharide, Escherichia coli O111 B4 results in increased secretion of TNF protein] (PMID 18295200)

Effects on cell and tissue processes:
- the compound inhibits the reaction [Paroxetine affects acrosome assembly], in Epididymis, Spermatozoa (PMID 36740106)
- the compound inhibits the reaction [Paroxetine results in increased alkaline phosphatase activity], in Serum (PMID 36740106)
- the compound results in increased apoptotic process, in Pituitary Gland, Cells, Cultured (PMID 27702603)
- the compound inhibits the reaction [Hydrogen Peroxide affects cell death in response to hydrogen peroxide], in Myoblasts, Cell Line (PMID 23526725)
- SOD2 protein affects the reaction [the compound inhibits the reaction [Hydrogen Peroxide affects cell death in response to hydrogen peroxide]], in Myoblasts, Cell Line (PMID 23526725)
- the compound inhibits the reaction [[Paroxetine affects glutathione metabolic process] which results in decreased abundance of Glutathione], in Testis (PMID 36740106)
- the compound inhibits the reaction [[Paroxetine affects glutathione metabolic process] which results in decreased abundance of Glutathione], in Epididymis (PMID 36740106)
- the compound inhibits the reaction [Paroxetine results in increased inflammatory response], in Epididymis (PMID 36740106)
- the compound inhibits the reaction [Paroxetine results in increased L-aspartate:2-oxoglutarate aminotransferase activity], in Serum (PMID 36740106)
- the compound inhibits the reaction [INS1 protein results in increased lipid biosynthetic process], in 3T3-L1 Cells (PMID 27117918)
- the compound results in decreased lipid biosynthetic process, in 3T3-L1 Cells (PMID 27117918)
- the compound inhibits the reaction [[Paroxetine results in increased lipid oxidation] which results in increased abundance of Malondialdehyde], in Testis (PMID 36740106)
- the compound inhibits the reaction [[Paroxetine results in increased lipid oxidation] which results in increased abundance of Malondialdehyde], in Epididymis (PMID 36740106)
- the compound inhibits the reaction [[Azoxymethane co-treated with Dextran Sulfate] affects macrophage activation], in Macrophages (PMID 25026504)
- the compound results in increased negative regulation of mitotic cell cycle, in Pituitary Gland, Cells, Cultured (PMID 27702603)
- [the compound results in increased positive regulation of mitochondrial membrane potential] which results in increased negative regulation of oocyte development, in Ovary, Oocytes, Cumulus Cells (PMID 38311047)
- the compound results in increased negative regulation of spindle assembly, in Ovary, Oocytes, Cumulus Cells (PMID 38311047)
- the compound inhibits the reaction [[Paroxetine affects nitric oxide metabolic process] which results in decreased abundance of Nitric Oxide], in Serum (PMID 36740106)
- Glucose inhibits the reaction [the compound results in increased nuclear fragmentation involved in apoptotic nuclear change], in Melanocytes, Cell Line, Tumor (PMID 11055382)
- the compound results in increased nuclear fragmentation involved in apoptotic nuclear change, in Melanocytes, Cell Line, Tumor (PMID 11055382)
- the compound results in decreased positive regulation of antral ovarian follicle growth, in Ovarian Follicle (PMID 27773742)
- the compound results in increased positive regulation of apoptotic DNA fragmentation, in Melanocytes, Cell Line, Tumor (PMID 11055382)
- the compound results in increased positive regulation of ATP biosynthetic process, in Ovary, Oocytes, Cumulus Cells (PMID 38311047)
- the compound results in increased positive regulation of cell death, in Microglia, Cell Line (PMID 23942037)
- the compound results in decreased positive regulation of cell population proliferation, in Melanocytes, Cell Line, Tumor (PMID 11055382)
- the compound results in increased positive regulation of glutathione biosynthetic process, in Ovary, Oocytes, Cumulus Cells (PMID 38311047)
- the compound results in increased positive regulation of mitochondrial membrane potential, in Ovary, Oocytes, Cumulus Cells (PMID 38311047)
- the compound inhibits the reaction [Lipopolysaccharides results in increased positive regulation of nitric oxide biosynthetic process], in Microglia, Cell Line (PMID 23942037)
- the compound results in increased positive regulation of reactive oxygen species biosynthetic process, in Ovary, Oocytes, Cumulus Cells, Mitochondria (PMID 38311047)
- the compound inhibits the reaction [INS1 protein results in increased reactive oxygen species biosynthetic process], in 3T3-L1 Cells (PMID 27117918)
- the compound results in decreased reactive oxygen species biosynthetic process, in 3T3-L1 Cells (PMID 27117918)
- the compound inhibits the reaction [Paroxetine affects spermatogenesis], in Epididymis, Spermatozoa (PMID 36740106)
- the compound affects steroid metabolic process, in Ovarian Follicle (PMID 27773742)
- [the compound affects steroid metabolic process] which affects the abundance of Progesterone, in Ovarian Follicle (PMID 27773742)
- [the compound affects steroid metabolic process] which results in decreased abundance of Estradiol, in Ovarian Follicle (PMID 27773742)
- [the compound affects steroid metabolic process] which results in decreased abundance of Testosterone, in Ovarian Follicle (PMID 27773742)
- the compound results in decreased superoxide anion generation, in 3T3-L1 Cells (PMID 27117918)
- the compound inhibits the reaction [Paroxetine results in decreased superoxide dismutase activity], in Testis (PMID 36740106)
- the compound inhibits the reaction [Paroxetine results in decreased superoxide dismutase activity], in Epididymis (PMID 36740106)
- the compound inhibits the reaction [[Paroxetine affects testosterone biosynthetic process] which results in decreased abundance of Testosterone], in Serum (PMID 36740106)

Compound: isoliquiritigenin (MeSH C040920)
